MNXR151456: 4 oxalocrotonate tautomerase

Reaction: 2-Hydroxymuconate = 4-oxalocrotonate
Not balanced or not checked.
Compounds:
- 2-Hydroxymuconate (MNXM730248; biggM:2hmc)
- 4-oxalocrotonate (MNXM738770; biggM:oxalc)
EC numbers: 5.3.2.6 (2-hydroxymuconate tautomerase)

The same reaction in each source database:
- BiGG 4OT (4 oxalocrotonate tautomerase): 4-oxalocrotonate = 2-Hydroxymuconate
